Parp2 (MGI:MGI:1341112)
Organism: Mus musculus
Type: Gene Ontology causal activity model

Annotated activities:
- Parp2 has NAD+ poly-ADP-ribosyltransferase activity [direct assay: PMID 12065591]
- Parp2 acts causally upstream of or within extrinsic apoptotic signaling pathway [direct assay: PMID 12065591]
- Parp2 acts causally upstream of or within DNA repair [author statement supported by traceable reference: PMID 12065591]
- Parp2 acts causally upstream of or within base-excision repair [mutant phenotype: PMID 11948190]
- Parp2 has protein binding [physical interaction: PMID 15615785]
Other statements:
- Parp2 (located in nucleolus (part of fibroblast)) [direct assay: PMID 15615785]
- Parp2 (located in nucleolus) [sequence orthology: GO_REF:0000008]
- Parp2 (located in nucleoplasm (part of fibroblast)) [direct assay: PMID 15615785]
- Parp2 (located in nucleoplasm) [sequence orthology: GO_REF:0000008]
- Parp2 (located in nucleus) [direct assay: PMID 12065591]